Pathway figure: DAF-2 and ERK Couple Nutrient Availability to Meiotic Progression during Caenorhabditis elegans Oogenesis
Paper: DAF-2 and ERK Couple Nutrient Availability to Meiotic Progression during Caenorhabditis elegans Oogenesis. Andrew L. Lopez, et al. Dev Cell. ;27(2):10.1016/j.devcel.2013.09.008. PMC3829605, F8

Caption: A. Nutritional cues signal via the DAF-2 insulin-like receptor and result in activation of the RAS-MPK-1 in zone 1. MPK-1 activation in zone 1 drives progression of meiotic prophase and oocyte production. The sperm signal activates MPK-1 in zone 2, which ensures oocyte maturation and ovulation. B. In the absence of nutrition the germ line turns off the MPK-1 signal in zone 1, stalling meiotic prophase progression and oocyte production.
